Text mining of the figure suggests these Homo sapiens genes: TGFB1, TGFB2, TGFB3, IL10, TNFSF11, TNFRSF11A, IL6, NOS2, ISYNA1

Caption: Schematic diagram of autophagy-derived regulation on the differentiation/function of osteoclast/osteoblast and osteoimmunology. On the one hand, autophagy can facilitate the differentiation/function of both osteoclasts and osteoblasts; on the other hand, autophagy induces the phenotype switch from M1 (inflammatory phenotype, which facilitating osteoclastogenesis by producing IL-6 and iNOS) to M2 (tissue-regenerative phenotype, which facilitating osteogenesis by producing IL-10 and TGF-β) in the macrophage population, thereby generating an immune microenvironment favoring bone formation. Furthermore, autophagy induction on osteoblasts can reduce osteoblast-originated RANKL production, hence, reducing osteoclastogenesis by inhibiting the RANKL–RANK signaling pathway.
Paper: Porous Nanomaterials Targeting Autophagy in Bone Regeneration. Qing Zhang, et al. Pharmaceutics. 2021 Oct;13(10):1572. PMC8540591, F2
Pathway figure: Porous Nanomaterials Targeting Autophagy in Bone Regeneration
